Assembly and trafficking of telomerase
KEGG network element N01476, Homo sapiens
Type: Reference

Definition:
TERC+TERT+Pontin+Reptin == DKC1+NOP10+NHP2+GAR1+NAF1 -> TERC+TERT+Pontin+Reptin+Dyskerins == WRAP53+TriC

Steps:
(1) TERC+TERT+Pontin+Reptin (TERC+TERT+RUVBL1+RUVBL2) forms a complex with DKC1+NOP10+NHP2+GAR1+NAF1.
(2) DKC1+NOP10+NHP2+GAR1+NAF1 leads to TERC+TERT+Pontin+Reptin+Dyskerins (TERC+TERT+RUVBL1+RUVBL2+DKC1+NOP10+NHP2+GAR1).
(3) TERC+TERT+Pontin+Reptin+Dyskerins forms a complex with WRAP53+TriC (WRAP53+TCP1+CCT2+CCT3+CCT4+CCT5+CCT6A+CCT6B+CCT7+CCT8).

Genes:
* TERC; telomerase RNA component (GeneID 7012)
* TERT; telomerase reverse transcriptase (GeneID 7015)
* RUVBL1; RuvB like AAA ATPase 1 (GeneID 8607)
* RUVBL2; RuvB like AAA ATPase 2 (GeneID 10856)
* DKC1; dyskerin pseudouridine synthase 1 (GeneID 1736)
* NOP10; NOP10 ribonucleoprotein (GeneID 55505)
* NHP2; NHP2 ribonucleoprotein (GeneID 55651)
* GAR1; GAR1 ribonucleoprotein (GeneID 54433)
* NAF1; nuclear assembly factor 1 ribonucleoprotein (GeneID 92345)
* WRAP53; WD repeat containing antisense to TP53 (GeneID 55135)
* TCP1; t-complex 1 (GeneID 6950)
* CCT2; chaperonin containing TCP1 subunit 2 (GeneID 10576)
* CCT3; chaperonin containing TCP1 subunit 3 (GeneID 7203)
* CCT4; chaperonin containing TCP1 subunit 4 (GeneID 10575)
* CCT5; chaperonin containing TCP1 subunit 5 (GeneID 22948)
* CCT6A; chaperonin containing TCP1 subunit 6A (GeneID 908)
* CCT6B; chaperonin containing TCP1 subunit 6B (GeneID 10693)
* CCT7; chaperonin containing TCP1 subunit 7 (GeneID 10574)
* CCT8; chaperonin containing TCP1 subunit 8 (GeneID 10694)

Network maps:
* Telomere length regulation (nt06510)

References:
* Grill S and Nandakumar J. Molecular mechanisms of telomere biology disorders. J Biol Chem 296:100064 (2021) doi:10.1074/jbc.REV120.014017
* Roake CM and Artandi SE. Regulation of human telomerase in homeostasis and disease. Nat Rev Mol Cell Biol 21:384-397 (2020) doi:10.1038/s41580-020-0234-z
